Pathway figure: PHO pathway in H. polymorpha
Paper: Core regulatory components of the PHO pathway are conserved in the methylotrophic yeast Hansenula polymorpha. Ying Zhou, et al. Curr Genet. 2016;62:595-605. PMC4929164, Fig. 2
Automatic matches of the figure's words to Homo sapiens gene names (unchecked): CDK11A, CDK8, CDK7, CDK3, CDKL5, CDK20, CDK9, CDK6, CDK2, CDK10, CDK12, CDK19, CDK5, CHKA, CDK17, CDK4, CDKL1, CDKL2, CDK14, CDK13, CDK15, CDK16, CDK11B, CDK18, CDKL4, CDKL3, CDK1

Caption: Current genetic interaction model of the PHO pathway in H. polymorpha. Under the low-Pi condition, the cyclin–CDK (HpPho80–HpPho85) complex is inhibited by the CDK inhibitor HpPho81 and the transcriptional activator HpPho4 induces transcription of the PHO1 gene. Under the high-Pi condition, the HpPho80–HpPho85 complex phosphorylates and inhibits the function of HpPho4 in the same way as the homologous genes in S. cerevisiae. In this condition, Pho51 and Pho53 directly or indirectly inhibit the function of HpPho81
